Curated chemical-gene interactions, Comparative Toxicogenomics Database
Organism: Mus musculus

Interactions in context:
- the compound inhibits the reaction [Lipopolysaccharides results in increased phosphorylation of AKT1 protein] (PMID 30322157)
- the compound inhibits the reaction [Lipopolysaccharides results in increased expression of IL6 mRNA] (PMID 30322157)
- the compound inhibits the reaction [Lipopolysaccharides results in increased expression of IL6 protein] (PMID 30322157)
- the compound inhibits the reaction [Lipopolysaccharides results in increased expression of NOS2 protein] (PMID 30322157)
- the compound inhibits the reaction [[Lipopolysaccharides results in increased expression of NOS2 protein] which results in increased chemical synthesis of Nitric Oxide] (PMID 30322157)
- the compound inhibits the reaction [Lipopolysaccharides results in increased expression of TNF mRNA] (PMID 30322157)
- the compound inhibits the reaction [Lipopolysaccharides results in increased expression of TNF protein] (PMID 30322157)

Compound: timosaponin BIII (MeSH C553914)
